Organism: Homo sapiens

Regulation collected from pathway and interaction resources:
Signalling regulators without a cited paper, each activates [this gene product]: MAPK1, MAPK3, PLCG1, PLCG2 [Wang]
TRIM28 (Transcription intermediary factor 1-beta) regulates transcription of [this gene product] [PAZAR; PMID 17542650]

Intercellular roles and location: ecm, extracellular, intracellular, plasma membrane, receptor, secreted, secreted enzyme

Target: PLA2G5
Identifier: P39877
Protein name: Phospholipase A2 group V